Photosystem II
Bacteria and Archaea, COG database 2024

Orthologous groups:
- PsbA: Photosystem II reaction center D1, PsbA (COG5716; category energy production and conversion; PDB 1S5L_A)
- PsbB: Photosystem II reaction center chlorophyll a-binding protein CP47, PsbB (COG5717; category energy production and conversion; PMID 20558739, 25043005; PDB 1S5L_B)
- PsbC: Photosystem II reaction center chlorophyll a-binding protein CP43, PsbC (COG5718; category energy production and conversion; PMID 20558739, 25043005; PDB 1S5L_C)
- PsbD: Photosystem II reaction center D2, PsbD (COG5719; category energy production and conversion; PMID 20558739, 25043005; PDB 1S5L_D)
- PsbE: Photosystem II cytochrome b559 alpha subunit, PsbE (COG5720; category energy production and conversion; PMID 17935689, 16049768, 16172937, 20558739, 25043005; PDB 1S5L_E)
- PsbF: Photosystem II cytochrome b559 beta chain, PsbF (COG5721; category energy production and conversion; PMID 17935689, 16049768, 16172937, 20558739, 25043005; PDB 1S5L_F)
- PsbH: Photosystem II reaction center 10 kDa phosphoprotein, PsbH (COG5722; category energy production and conversion; PMID 17935689, 16699922, 20558739, 25043005; PDB 1S5L_H)
- PsbI: Photosystem II reaction center protein I, PsbI, oxygen-evolving center (COG5723; category energy production and conversion; PMID 17935689, 21195048, 20558739, 25043005; PDB 1S5L_I)
- PsbJ: Photosystem II reaction center protein J, PsbJ (COG5724; category energy production and conversion; PMID 22387395, 20558739, 25043005; PDB 1S5L_J)
- PsbK: Photosystem II reaction center protein K, PsbK (COG5725; category energy production and conversion; PMID 17935689, 17967798, 20194360, 20558739, 25043005; PDB 1S5L_K)
- PsbL: Photosystem II reaction center protein L, PsbL (COG5726; category energy production and conversion; PMID 17935689, 17967798, 20558739, 25043005; PDB 1S5L_L)
- PsbM: Photosystem II reaction center protein M, PsbM (COG5727; category energy production and conversion; PMID 17935689, 17967798, 21195048, 20558739, 25043005; PDB 1S5L_M)
- PsbN: Photosystem II reaction center protein N, PsbN (COG5728; category energy production and conversion; PDB 1S5L_N)
- PsbO: Photosystem II reaction center Mn-stabilizing protein, PsbO (COG5729; category energy production and conversion; PMID 20558739, 25043005; PDB 1S5L_O)
- PsbP: Photosystem II reaction center protein P, PsbP (COG5730; category energy production and conversion; PMID 20698571; PDB 2XB3)
- PsbT: Photosystem II reaction center protein T, PsbT/Ycf8 (COG5731; category energy production and conversion; PMID 17935689, 17967798, 20558739, 25043005; PDB 1S5L_T)
- Psb28: Photosystem II assembly factor Psb28/Ycf79 (COG5732; category energy production and conversion; PDB 3ZPN)
- PsbX: Photosystem II reaction center protein X, PsbX (COG5733; category energy production and conversion; PMID 11230572, 17935689, 17967798, 20558739, 25043005; PDB 1S5L_X)
- PsbY: Photosystem II reaction center protein Y, PsbY (COG5734; category energy production and conversion; PMID 17935689, 20558739; PDB 4PJ0)
- PsbZ: Photosystem II reaction center protein Z, PsbZ/Ycf9 (COG5735; category energy production and conversion; PMID 17967798; PDB 1S5L_Z)
- Psb27: Photosystem II assembly protein Psb27 (COG5736; category energy production and conversion; PMID 17114356, 17432833, 22193820; PDB 2Y6X)
- PsbU: Photosystem II 12 kDa extrinsic protein PsbU (COG5737; category energy production and conversion; PMID 17935689, 20558739, 25043005; PDB 1S5L_U)
- PsbV: Photosystem II cytochrome c550, PsbV (COG5738; category energy production and conversion; PMID 11427679, 12881497; PDB 4LJI)
- PsbQ: Photosystem II oxygen-evolving enhancer PsbQ/CyanoQ (COG5739; category energy production and conversion; PMID 24838684; PDB 3ZSU)
- THF1: Photosystem II biogenesis protein Psb29 (thylakoid formation protein THF1) (COG5740; category energy production and conversion; PMID 28808107; PDB 5MJO)
- Ycf12: Photosystem II subunit Psb30 (=Ycf12) (COG5741; category energy production and conversion; PMID 17935689; PDB 5H2F)
